MNXR111109: N-(4-aminobutylidene)-[enzyme]-lysine:[eIF5A-precursor]-lysine N-4-aminobutylidenetransferase

Reaction: [eIF5A-precursor]-lysine [side 1] + N-(4-Aminobutylidene)-[eIF5A-precursor]-lysine [side 1] = [eIF5A-precursor]-lysine [side 2] + N-(4-Aminobutylidene)-[eIF5A-precursor]-lysine [side 2]
Mass and charge balanced. Transport between compartments.
EC numbers: 2.5.1.46 (deoxyhypusine synthase)

The same reaction in each source database:
- KEGG R07480#1 (N-(4-aminobutylidene)-[enzyme]-lysine:[eIF5A-precursor]-lysine N-4-aminobutylidenetransferase): N-(4-Aminobutylidene)-[eIF5A-precursor]-lysine [inside] + [eIF5A-precursor]-lysine [inside] <=> N-(4-Aminobutylidene)-[eIF5A-precursor]-lysine [outside] + [eIF5A-precursor]-lysine [outside]
